Relations of Homo sapiens PIGQ in HumanCyc, through Pathway Commons
The pairs below are inferred automatically from reactions and complexes. Any citations are for those, not for the pair itself.

PIGQ catalyses a step that follows the step catalysed by CDIPT [PMID 2425833, 7680492, 8110188, 8193350, 8407896, 8806613 and 11 more]; MTMR14 [PMID 8900170, 9463366, 10944123, 16162815, 17008356, 19590496 and 2 more]; MTMR3 [PMID 8900170, 9463366, 10944123, 11676921, 16162815, 19590496 and 2 more]; PTEN [PMID 9593664]; SACM1L [PMID 8900170, 9463366, 10944123, 14527956, 16162815]; SLC35A3; SLC35B4; SLC35D2 [PMID 7680492, 8193350, 8407896, 8806613, 9325057, 9463366 and 7 more]; UAP1 [PMID 7680492, 8025165, 8193350, 8407896, 8806613, 8900170 and 11 more].
PIGQ catalyses a step that precedes the step catalysed by NME1 [PMID 7680492, 8193350, 8407896, 8806613, 9325057, 9463366 and 6 more]; NME2 [PMID 7680492, 8193350, 8407896, 8806613, 9325057, 9463366 and 6 more]; NME2P1; NME3 [PMID 7680492, 8193350, 8407896, 8806613, 9325057, 9463366 and 5 more]; NME4 [PMID 9098850]; NME5; NME6 [PMID 7680492, 8193350, 8407896, 8806613, 9325057, 9463366 and 5 more]; NME7; PIGL [PMID 7680492, 8193350, 8407896, 8806613, 8900170, 9325057 and 11 more]; RRM1 [PMID 7680492, 8193350, 8407896, 8806613, 9325057, 9463366 and 7 more]; RRM2 [PMID 7680492, 8193350, 8407896, 8806613, 9325057, 9463366 and 7 more]; RRM2B.
PIGQ controls consumption of UDP-N-acetyl-alpha-D-glucosamine(2-) [PMID 7680492, 8193350, 8407896, 8806613, 8900170, 9325057 and 8 more]; a 1-phosphatidyl-1D-myo-inositol.
PIGQ controls production of 6-(N-acetyl-alpha-D-glucosaminyl)-1-phosphatidyl-1D-myo-inositol; UDP(3-) [PMID 7680492, 8193350, 8407896, 8806613, 8900170, 9325057 and 8 more].
PIGQ is in a complex with PIGA [PMID 9463366, 10944123, 14681455, 16162815, 32156170]; PIGC [PMID 9463366, 10944123, 14681455, 16162815, 32156170]; PIGH [PMID 9463366, 10944123, 14681455, 16162815, 32156170]; PIGP [PMID 10944123, 14681455, 16162815, 32156170]; PIGY [PMID 10944123, 14681455, 16162815, 32156170].